EC 5.1.99.2: 16-hydroxysteroid epimerase (BRENDA)
Reaction: 16alpha-hydroxysteroid = 16beta-hydroxysteroid
Class: Isomerases > Racemases and epimerases > Acting on other compounds
Synonyms: Epimerase, 16-hydroxy steroid, 16-Hydroxy steroid epimerase

Protein:
- Cavia porcellus, Homo sapiens, Rattus norvegicus [Dahm 1968]

Substrates and products:
- 16alpha-Hydroxyestrone -> 16beta-Hydroxyestrone; Homo sapiens [Dahm 1968]

KM:
- 3.9 mM for 16alpha-hydroxyestrone; Homo sapiens [Dahm 1968]

Localisation:
- cytoplasm (exclusively in); Homo sapiens [Dahm 1968]

Source tissue:
- intestine; Homo sapiens [Dahm 1968]
- kidney; Cavia porcellus, Rattus norvegicus [Dahm 1968]
- liver; Cavia porcellus, Homo sapiens, Rattus norvegicus [Dahm 1968]
- placenta; Homo sapiens [Dahm 1968]

Molecular weight:
- 45800-48500 Da (gel filtration); Homo sapiens [Dahm 1968]

pH optimum:
- 6-8; Homo sapiens [Dahm 1968]

Temperature optimum:
- 47 °C; Homo sapiens [Dahm 1968]

Storage:
- 2°C, stable for at least 2 months; Homo sapiens [Dahm 1968]

References:
[Dahm 1968] Dahm, K.; Lindlau, M.; Breuer, H. Steroidepimerase - ein neues Enzym des estrogenstoffwechsels (1968), Biochim. Biophys. Acta, 159, 377-389.